Gene cluster studied by experiment.
Organism: Bacteroides thetaiotaomicron
Genome: NC_004663.1, 4893415-4930042
Loci: BT_3773-BT_3793
Evidence: mass spectrometry, sequence homology analysis, microarray, qPCR
PMID: 30246424+18996345

Genes in order:

BT_RS19030, 1-2262 (+): CAZyme, GH92
BT_RS19035, 2527-6123 (-): CAZyme, GH38 + CBM32
BT_RS19040, 6719-7393 (-): CAZyme, GT32
BT_RS19045, 7415-8116 (-): CAZyme, GT32
BT_RS19050, 8122-8922 (-): hypothetical protein
BT_RS19055, 9006-9950 (-): hypothetical protein
BT_RS19060, 10034-11455 (-): hypothetical protein
BT_RS19065, 11703-12854 (-): CAZyme, GH130_3
BT_RS19070, 13305-14750 (-): CAZyme, GH125
BT_RS19075, 14796-15959 (-): CAZyme, GH76
BT_RS19080, 15994-16941 (-): endonuclease/exonuclease/phosphatase family protein
BT_RS19085, 17000-19282 (-): CAZyme, GH92
BT_RS19090, 19492-23529 (+): transcription factor, HTH_AraC,DBD-SUPERFAMILY + 0035607
BT_RS19095, 24048-25406 (+): hypothetical protein
BT_RS19100, 25429-28530 (+): transporter, TC 1.B.14.6.1
BT_RS19105, 28550-30529 (+): RagB/SusD family nutrient uptake outer membrane protein
BT_RS19110, 30548-31522 (+): DUF4361 domain-containing protein
BT_RS19115, 31602-33230 (+): LamG domain-containing protein
BT_RS19120, 33250-34827 (+): CAZyme, GH76
BT_RS19125, 34919-35812 (-): hypothetical protein
BT_RS19130, 36427-36628 (-): hypothetical protein

Together, these records describe alpha-mannan degradation locus of Bacteroides thetaiotaomicron (PUL0163).